Organism: Escherichia coli K-12 MG1655
Source: RegulonDB 14.5
Location: 2722702-2724082, forward strand
Promoter sequences: the transcription start is the capital letter

Genes in order:
1. pssL (b4782): protein PssL
2. pssA (b2585): phosphatidylserine synthase

Transcription units:
- pssL, pssA, from promoter pssAp (sigma70), start -34 from pssL, sequence tcatgagtaaggtactggaaatgttgaccacttaatcgggactggtgttattattgcccgCttatgtcgtctgcattgcac. Weak evidence.

Operon: pssLA
